# VU0424465
Type: synthetic organic

Targets:
- mGlu5 receptor [Grm5] (agonist; pEC50 6.8; rat; PMID 23140665)
- mGlu5 receptor [Grm5] (allosteric modulator, positive; pEC50 8.8; rat; PMID 23140665)